A drug

[Properties]
* Formula: C38H50N3O12S2. K
* Exact mass: 843.2473
* Mol weight: 844.0448

[Efficacy]
* Hepatoprotectant

The drug described above: Volixibat potassium (USAN)
KEGG drug D11006

[Comment]
* Treatment of gastrointestinal, metabolic and liver disease
* Chemical structure group: DG02830

[Cross-references]
* CAS: 1431935-92-0
* PubChem: 342581842
